Pathway figure: The construction of GDO@CM and its mechanisms of action in repairing the intestinal barrier
Paper: Targeted intestinal barrier repair via probiotic-derived engineered outer membrane vesicles: A 3A1M strategy with antioxidant, anti-inflammatory, anti-ferroptotic, and microbiome modulation effects. Li Yu, et al. Acta Pharm Sin B. 2026 Apr;16(4). PMC13104641, S1
Possible Homo sapiens genes, matched automatically to the figure's text: GPSM2, CAT, CRAT, GABPA, NFE2L2, SOD1, SOD2, SOD3, GPX1, GPX2, GPX3, GPX4, GPX5, GPX6, GPX7, GPX8, HMOX1, B3GALNT1, B3GNT2, QTGAL, NEUROD1, TUBB4B, TNF, NOS2, ISYNA1, IL18, IL6, NFKB1, MAPK1, MAPK3, MAPK11, MAPK12, MAPK13, MAPK14, MAPK8, MAPK9, MAPK10, IL10, MRC1, IL4, ARG1, TINAGL1, NFS1, APP, EEF1B2P2, BHLHE22, CLDN7, CD74

Caption: Schematic illustration of the construction of GDO@CM and its mechanisms of action in repairing the intestinal barrier. (A) Antioxidant: GA scavenges ROS via its phenolic hydroxyl groups, while H2S synergizes with GA to activate the Nrf2/HO-1 signaling pathway, thereby upregulating the activity of CAT, SOD, and GSH-Px. (B1) Anti-inflammatory: GDO@CM modulates inflammatory responses by promoting macrophage polarization toward the M2 phenotype and inhibiting inflammatory cytokine expression through inhibition of the NF-κB, MAPK, and ERK1/2 signaling pathways. (B2) Anti-ferroptosis: GA chelates Fe2+ through its phenolic hydroxyl groups, while H2S synergizes with GA to prevent ferroptosis by upregulating GPX4 and enhancing GSH-Px activity. (B3) Microbiome modulation: OMVs, in combination with GA, DATS, and H2S, restore gut microbiota balance by eliminating pathogenic bacteria and increasing microbial diversity and richness. (C) Intestinal barrier repair: GDO@CM reduces inflammation, increases the proportion of reparative M2 macrophages and intestinal stem cells, and promotes epithelial cell proliferation via the APP/CD74 axis, effectively restoring intestinal barrier integrity
